MNXR101918: Demand for Nicotinamide

Reaction: nicotinamide (MNXM216) [side 1] = nicotinamide (MNXM216) [side 2]
Mass and charge balanced. Transport between compartments.
Compounds:
- nicotinamide (MNXM216; chebi:17154), C6H6N2O, charge 0, SMILES NC(=O)C1=CC=CN=C1

The same reaction in each source database:
- BiGG DM_ncam_c (Demand for Nicotinamide): Nicotinamide [model boundary] = Nicotinamide [cytosol]
- BiGG EX_ncam_e (Nicotinamide exchange): Nicotinamide [model boundary] = Nicotinamide [extracellular]
- BiGG NCAMUP (Nicotinamide acid uptake): Nicotinamide [cytosol] = Nicotinamide [extracellular]
- ModelSEED rxn10867 (Nicotinamide transport; NCAMt; Nicotinamide acid uptake): Nicotinamide [outside] = Nicotinamide [inside]
- ModelSEED rxn32452 (Nicotinamide acid uptake; Nicotinamide transport; TR_met994_c_v): Nicotinamide [inside] = Nicotinamide [outside]
- ModelSEED rxn32456 (Nicotinamide acid uptake; Nicotinamide transport; TR_met994_c_x): Nicotinamide [inside] = Nicotinamide [outside]
- VMH NCAMDe: Nicotinamide [cytosol] => Nicotinamide [extracellular]
- VMH NCAMUP: Nicotinamide [extracellular] => Nicotinamide [cytosol]
- VMH NCAMUPpp: Nicotinamide [periplasm] => Nicotinamide [cytosol]
- VMH NCAMtex: Nicotinamide [extracellular] => Nicotinamide [periplasm]
